Reaction: angiotensin I (MNXM10710) + Cleaved-Synthetic-Tetradeca-Renins (MNXM16747) = Synthetic-Tetradecapeptide-Renins (MNXM21960) + H2O (WATER)
Not balanced or not checked.
Compounds:
- angiotensin I (MNXM10710; chebi:147350), C62H89N17O14, charge 0, SMILES CC[C@H](C)[C@H](NC(=O)[C@H](CC1=CC=C(O)C=C1)NC(=O)[C@@H](NC(=O)[C@H](CCCNC(N)=[NH2+])NC(=O)[C@@H]([NH3+])CC(=O)[O-])C(C)C)C(=O)N[C@@H](CC1=CN=CN1)C(=O)N1CCC[C@H]1C(=O)N[C@@H](CC1=CC=CC=C1)C(=O)N[C@@H](CC1=CNC=N1)C(=O)N[C@@H](CC(C)C)C(=O)[O-]
- Cleaved-Synthetic-Tetradeca-Renins (MNXM16747; seedM:cpd26740)
- Synthetic-Tetradecapeptide-Renins (MNXM21960; seedM:cpd28210)
- H2O (WATER; mnx:WATER), H2O, charge 0, SMILES [H]O[H]

The same reaction in each source database:
- ModelSEED: H2O + Synthetic-Tetradecapeptide-Renins = Angiotensin I + Cleaved-Synthetic-Tetradeca-Renins

Names: gamma-renin; 3.4.21.54-RXN.c
EC numbers: 3.4.21.54 (gamma-renin)
Source identifiers: ModelSEED rxn18099
MetaNetX MNXR191424
